# cyclin G-associated kinase
KEGG ortholog K08855
Symbol: GAK
EC: 2.7.11.1

Functional classification:
- KEGG Orthology (KO) > Brite Hierarchies > Protein families: metabolism > Protein kinases
- KEGG Orthology (KO) > Brite Hierarchies > Protein families: genetic information processing > Membrane trafficking
- Enzymes > 2. Transferases > 2.7  Transferring phosphorus-containing groups > 2.7.11  Protein-serine/threonine kinases > 2.7.11.1  non-specific serine/threonine protein kinase
- Protein kinases > Serine/threonine kinases: Other > NAK family [OT]
- Membrane trafficking > Endocytosis > Clathrin-mediated endocytosis > Other core components

Genes in model organisms:
- Homo sapiens (human): GAK
- Mus musculus (house mouse): Gak
- Drosophila melanogaster (fruit fly): aux
- Caenorhabditis elegans (nematode): gakh-1
- Rattus norvegicus (rat): Gak
- Danio rerio (zebrafish): gak

References:
- Greener T et al. Role of cyclin G-associated kinase in uncoating clathrin-coated vesicles from non-neuronal cells. J Biol Chem 275:1365-70 (2000) doi:10.1074/jbc.275.2.1365
